Iron–Sulfur Cluster Biogenesis as a Critical Target in Cancer
Iron–Sulfur Cluster Biogenesis as a Critical Target in Cancer. Michael S. Petronek, et al. Antioxidants (Basel). 2021 Sep;10(9):1458. PMC8465902, F4

Formation and trafficking of [4Fe-4S] clusters to extramitochondrial target proteins occur via the cytosolic iron–sulfur assembly (CIA) pathway. The transmembrane protein, ABCB7, transfers the appropriate Fe and S for de novo extramitochondrial cluster synthesis, thought to be in the form of a glutathione-coordinated [2Fe-2S] cluster ([2Fe-2S](SG)4). On the outer mitochondrial membrane, CISD1/2 are thought to be able to transfer a reduced [2Fe-2S] cluster to the CIAPIN-NDOR1 complex, facilitated by GLRX3. This [2Fe-2S] cluster may be transferred for de novo [4Fe-4S] synthesis on the NUBP1/2 scaffolding complex facilitated by CIAO3. The [4Fe-4S] cluster is transferred to the CIAO1–CIAO2B–MMS19 complex, where MMS19 can directly interact with cytosolic and nuclear target apo-proteins for cluster insertion.

Candidate Homo sapiens genes, from OCR of the figure and alias matching: ABCB7, CISD1, CISD2, NDOR1, CIAPIN1, GLRX3, NDP, NUBP1, CIAO3, CIAO1, CIAO2B, MMS19
Candidate Mus musculus genes, from OCR of the figure and alias matching: Abcb7, Cisd1, Cisd2, Ndor1, Ciapin1, Glrx3, Ntp, Ndp, Nubp1, Nubp2, Ciao3, Ciao1, Ciao2b, Mms19
